Reaction: lipid A-core (MNXM1371858) + O-polysaccharide (MNXM65199) = Lipopolysaccharides (MNXM738754) + H2O (WATER)
Not balanced or not checked.
Compounds:
- lipid A-core (MNXM1371858; seedM:cpd26545), C170H295N3O94P4, charge -10, SMILES CCCCCCCCCCCCCC(=O)O[C@H](CCCCCCCCCCC)CC(=O)O[C@@H]1[C@@H](NC(=O)C[C@@H](CCCCCCCCCCC)OC(=O)CCCCCCCCCCC)[C@H](OC[C@H]2O[C@H](OP(=O)([O-])[O-])[C@H](NC(=O)C[C@H](O)CCCCCCCCCCC)[C@@H](OC(=O)C[C@H](O)CCCCCCCCCCC)[C@@H]2O)O[C@H](CO[C@]2(C(=O)[O-])C[C@@H](O[C@]3(C(=O)[O-])C[C@@H](O)[C@@H](O)[C@@H]([C@H](O)CO)O3)[C@@H](O[C@H]3O[C@H]([C@@H](O)CO)[C@@H](OP(=O)([O-])[O-])[C@H](O[C@@H]4O[C@H]([C@H](O)CO[C@H]5O[C@H]([C@@H](O)CO)[C@@H](O)[C@H](O)[C@@H]5O)[C@@H](OP(=O)([O-])[O-])[C@H](O[C@H]5O[C@H](CO[C@H]6O[C@H](CO)[C@H](O)[C@H](O)[C@H]6O)[C@@H](O)[C@H](O[C@H]6O[C@H](CO)[C@@H](O)[C@H](O)[C@H]6O[C@H]6O[C@H](CO[C@H]7O[C@H]([C@@H](O)CO[C@H]8O[C@@H](CO)[C@H](O)[C@@H](O)[C@@H]8NC(C)=O)[C@@H](O)[C@H](O)[C@@H]7O)[C@@H](O)[C@H](O)[C@H]6O)[C@H]5O)[C@@H]4O)[C@@H]3O)[C@@H]([C@H](O)CO)O2)[C@H]1OP(=O)([O-])[O-]
- O-polysaccharide (MNXM65199; chebi:64637)
- Lipopolysaccharides (MNXM738754; seedM:cpd27415), C162H281N2O89P4*, charge -10, SMILES [*]O[C@H]1[C@H](O)[C@@H](O)[C@@H](O[C@H]2[C@@H](O[C@@H]3[C@@H](O)[C@@H](O[C@@H]4[C@H](O)[C@H](O[C@@H]5[C@H](O)[C@@H](O[C@H]6[C@@H]([C@H](O)CO)O[C@@](OC[C@H]7O[C@@H](OC[C@H]8O[C@H](OP(=O)([O-])[O-])[C@H](NC(=O)C[C@H](O)CCCCCCCCCCC)[C@@H](OC(=O)C[C@H](O)CCCCCCCCCCC)[C@@H]8O)[C@H](NC(=O)C[C@@H](CCCCCCCCCCC)OC(=O)CCCCCCCCCCC)[C@@H](OC(=O)C[C@@H](CCCCCCCCCCC)OC(=O)CCCCCCCCCCCCC)[C@@H]7OP(=O)([O-])[O-])(C(=O)[O-])C[C@H]6O[C@]6(C(=O)[O-])C[C@@H](O)[C@@H](O)[C@@H]([C@H](O)CO)O6)O[C@H]([C@@H](O)CO)[C@H]5OP(=O)([O-])[O-])O[C@H]([C@H](O)CO[C@H]5O[C@H]([C@@H](O)CO)[C@@H](O)[C@H](O)[C@@H]5O)[C@H]4OP(=O)([O-])[O-])O[C@H](CO[C@H]4O[C@H](CO)[C@H](O)[C@H](O)[C@H]4O)[C@H]3O)O[C@H](CO)[C@@H](O)[C@@H]2O)O[C@@H]1CO[C@H]1OC([C@@H](O)CO)[C@@H](O)[C@H](O)[C@@H]1O
- H2O (WATER; mnx:WATER), H2O, charge 0, SMILES [H]O[H]

The same reaction in each source database:
- ModelSEED: lipid A-core + O-Antigens = H2O + Lipopolysaccharides

Names: O-antigen ligase

Source identifiers: ModelSEED rxn42540
MetaNetX MNXR184662
